Curated chemical-gene interactions, Comparative Toxicogenomics Database
Organism: Homo sapiens

Interactions in context:
- [4-(5,6,7,8-tetrahydro-5,5,8,8-tetramethyl-2-anthracenyl)benzoic acid co-treated with the compound] results in increased expression of TGM2 mRNA (PMID 9516142)
- [4-(5,6,7,8-tetrahydro-5,5,8,8-tetramethyl-2-anthracenyl)benzoic acid co-treated with the compound] results in increased expression of TGM2 protein (PMID 9516142)
- [Am 580 co-treated with the compound] results in increased activity of TGM2 protein (PMID 9516142)
- the compound promotes the reaction [Tretinoin results in increased expression of TGM2 mRNA] (PMID 9516142)
- [CD 437 co-treated with the compound] results in increased activity of TGM2 protein (PMID 9516142)

Compound: CD 2425 (MeSH C109628)
